Compound: para-Aminoazobenzene
KEGG compound C19187
Also called: 4-Aminoazobenzene; Aniline yellow

[Properties]
  Formula: C12H11N3
  Exact mass: 197.0953
  Mol weight: 197.24

[Cross-references]
  CAS: 60-09-3
  PubChem: 124489859
